Relations of Homo sapiens TBC1D7 in PhosphoSitePlus, through Pathway Commons

TBC1D7 has its phosphorylation controlled by AKT1 [PMID 30143532].